FBXL2 (Homo sapiens): relations recorded in PhosphoSitePlus

FBXL2 has its phosphorylation controlled by GSK3B [PMID 21983960, 23312004, 23542741, 24719451, 27010866, 27251275].